Organism: Homo sapiens
Location: Endoplasmic reticulum membrane; Multi-pass membrane protein
General function: Involved in cation channel activity
Specific function: Monovalent cation channel required for maintenance of rapid intracellular calcium release. May act as a potassium counter-ion channel that functions in synchronization with calcium release from intracellular stores
Domains: DUF714 (PF05197)

## Associated metabolites
Calcium

## Gene Ontology
Component: cell part; membrane
Function: transporter activity; cation channel activity; ion channel activity; ion transmembrane transporter activity; transmembrane transporter activity; substrate-specific transmembrane transporter activity
Process: monovalent inorganic cation transport; cation transport; ion transport; transport; establishment of localization

## References
PMID 14702039, PMID 15489334, PMID 18669648, PMID 18691976, PMID 15164053, PMID 19007248

Protein: Trimeric intracellular cation channel type B (gene TMEM38B, UniProt Q9NVV0, HMDBP08056, locus 9q31.2); also called TRIC-B, TRICB, Transmembrane protein 38B